2'-deoxy-5'-adenosine monophosphate
Rattus norvegicus, Comparative Toxicogenomics Database, MeSH C012873

Effects on cell and tissue processes:
- [methylmercuric chloride affects purine nucleotide metabolic process] which results in decreased abundance of 2'-deoxy-5'-adenosine monophosphate, in Feces (PMID 31918252)
